Organism: Homo sapiens
Source: Surfaceome, functional category of intercellular communication
Parent category: transporter

Members (14):
1. SLC2A1, SLC2A10, SLC2A11, SLC2A12, SLC2A13, SLC2A14, SLC2A2, SLC2A3, SLC2A4, SLC2A5, SLC2A6, SLC2A7, SLC2A8, SLC2A9

Category: slc2